Pathway: P38 Signaling
Organism: Homo sapiens
SIGNOR pathway: SIGNOR-P38

This representation depicts some of the pathways leading to p38/MAPK14 activation during inflammation or upon TGF-beta stimulation. P38 is activated also in other circumstances such as DNA damage, heat shock, osmotic stress or myogenesis.

Causal relations, from stimulus to outcome:
TGFB1 (Transforming growth factor beta-1 proprotein) [extracellular] up-regulates the activity of TGFB1 [extracellular] by binding.
  Evidence (PMID 16885528; Homo sapiens): The active form of TGF-beta is a dimer stabilized by hydrophobic interactions and usually further strengthened by an intersubunit disulfide bridge.

TGFB1 [extracellular] up-regulates the activity of TGFBR1 [receptor] by binding.
  Evidence (PMID 22326956; Homo sapiens): TGF-beta signaling mediates a wide range of biological activities in development and disease. TGF-beta ligands signal through heterodimeric type I and type II receptors (TGF-beta receptor type I [TbetaRI, also known as ALK5 and TGFBR1] and TbetaRII) that are members of the serine/threonine kinase family.
  Evidence (PMID 22703233; Homo sapiens): TGFbeta signals are transmitted via a cell surface receptor complex consisting of the TGFbeta type I receptor (TbetaRI) and TGFbeta type II receptor (TbetaRII). To initiate signal transduction, TGFbeta binds to TbetaRII, which in turn recruits TbetaRI, leading to the formation of a tetrameric receptor complex.
  Evidence (PMID 22326956; Homo sapiens): In Tgfbr2fl/fl control MEPM cells, radioactive TGF-β2 ligands (12.5 kDa) bind to TβRI (53 kDa), TβRII (70 kDa), and TβRIII (100–200 kDa, highly glycosylated molecule) and form the ligand-receptor complexes of TβRI::TGF-β2 (65.5 kDa), TβRII::TGF-β2 (82.5 kDa), and TβRIII::TGF-β2 (112.5–212.5 kDa)

TGFB1 [extracellular] up-regulates TGFBR1 [receptor] by binding.
  Evidence (PMID 26194464; Homo sapiens): TGF-b ligands bind to TGF-b type II receptor (TbRII), which transphosphorylates and activates TGF-b type I receptor (TbRI).

TNF (Tumor necrosis factor) [extracellular] up-regulates the activity of TNFRSF1A [receptor] by binding.
  Evidence (PMID 10634209; Homo sapiens): TNF-induced apoptosis is mediated primarily through the activation of type I receptors
  Evidence (PMID 11502070; Homo sapiens): Binding of tnf to the extracellular domain of tnfrsf1a leads to homotrimerization.
  Evidence (PMID 23070005; Homo sapiens): For TNFR1, the cytokine TNFα binds to the receptor and triggers its trimerization, which leads to the assembly of the receptor complex and initiation of signaling.

DNA_damage (stimulus) [extracellular] up-regulates the quantity of TP53 [nuclear factor] (indirect).
  Evidence (PMID 19879762; Homo sapiens): In the case of DNA-damage, phosphorylation of both p53 and Mdm2 by the checkpoint kinases ATM, ATR, Chk1 and Chk2 contributes to the dissociation of the Mdm2-p53 complex, leading to enhanced cellular p53 levels that primarily accumulate in the nucleus.

DNA_damage (stimulus) [extracellular] up-regulates TAOK1 (indirect).
  Evidence (PMID 17396146; Homo sapiens): These findings indicate that TAO kinases are regulators of p38-mediated responses to DNA damage and are intermediates in the activation of p38 by ATM.

DNA_damage (stimulus) [extracellular] up-regulates TAOK2 (indirect).
  Evidence (PMID 17396146; Homo sapiens): These findings indicate that TAO kinases are regulators of p38-mediated responses to DNA damage and are intermediates in the activation of p38 by ATM.

ROS (stimulus) [extracellular] up-regulates MAP3K5 (indirect).
  Evidence (PMID 11266364; Homo sapiens): TNF- but not Fas-induced apoptosis requires ROS-dependent activation of ASK1_JNK/p38 pathways. Thus, ASK1 is selectively required for TNF- and oxidative stress-induced sustained activations of JNK/p38 and apoptosis.

UV stress (stimulus) [extracellular] up-regulates MAP3K4 (indirect).
  Evidence (PMID 9305639; Homo sapiens): Overexpression of a dominant-negative MTK1 mutant [MTK1(K/R)] strongly inhibited the activation of the p38 pathway by environmental stresses (osmotic shock, UV and anisomycin)[]These results indicate that MTK1 is a major mediator of environmental stresses that activate the p38 MAPK pathway

PTCRA (Pre T-cell antigen receptor alpha) [receptor] up-regulates the activity of LCK by binding.
  Evidence (PMID 20626350; Homo sapiens): However, non-canonical mechanisms of p38alfa activation have been also described. One is apparently specific to antigen receptor stimulated t-lymphocytes. This involves phosphorylation of p38alfa on tyr323 by the tcr-proximal tyrosine kinase zap70 and p56lck.

PPM1D (Protein phosphatase 1D) down-regulates the activity of MAPK14 by dephosphorylation.
  Evidence (PMID 19713933; Homo sapiens): In addition, wip1 can dephosphorylate atm, as well as other components of the dna damage checkpoint, such as p38.
  Evidence (PMID 11101524; Homo sapiens): Wip1 selectively inactivates p38 by specific dephosphorylation of its conserved threonine residue

PPM1D down-regulates TP53 [nuclear factor] by dephosphorylation at Ser15 (PSVEPPLsQETFSDL).
  Evidence (PMID 15870257; Homo sapiens): PPM1D also dephosphorylates p53 at phospho-Ser 15. PPM1D dephosphorylations are correlated with reduced cellular intra-S and G2/M checkpoint activity in response to DNA damage induced by ultraviolet and ionizing radiation. Thus, a primary function of PPM1D may be to reverse the p53 and Chk1-induced DNA damage and cell cycle checkpoint responses and return the cell to a homeostatic state following completion of DNA repair.

PPM1D down-regulates the activity of TP53 [nuclear factor] by dephosphorylation at Ser15 (PSVEPPLsQETFSDL).
  Evidence (PMID 15870257; Homo sapiens): PPM1D binds Chk1 and dephosphorylates the ATR-targeted phospho-Ser 345, leading to decreased Chk1 kinase activity. PPM1D also dephosphorylates p53 at phospho-Ser 15. PPM1D dephosphorylations are correlated with reduced cellular intra-S and G2/M checkpoint activity in response to DNA damage induced by ultraviolet and ionizing radiation. Thus, a primary function of PPM1D may be to reverse the p53 and Chk1-induced DNA damage and cell cycle checkpoint responses and return the cell to a homeostatic state following completion of DNA repair.

DUSP1 (Dual specificity protein phosphatase 1) down-regulates the activity of MAPK14 by dephosphorylation.
  Evidence (PMID 12356755; Homo sapiens, HeLa cell): Here we show that glucocorticoids synergistically enhance nthi-induced tlr2 expression via specific up-regulation of the mapk phosphatase-1 (mkp-1) that, in turn, leads to dephosphorylation and inactivation of p38 mapk, the negative regulator for tlr2 expression.
  Evidence (PMID 20626350; Homo sapiens): The activity of MAPKs can be also regulated by a family of DUSPs (dual-specificity phosphatases)/MKPs (MAPK phosphatases), which dephosphorylate both phosphotyrosine and phosphothreonine residues MKPs 1, 4, 5 and 7 can dephosphorylate p38_ and p38_ in addition to JNK MAPKs. Importantly, some MKPs are transcriptionally up-regulated by stimuli that activate MAPK signalling, and are thought to play an important role limiting the extent of MAPK activation

PPM1A (Protein phosphatase 1A) down-regulates the activity of MAPK14 by dephosphorylation.
  Evidence (PMID 9707433; Homo sapiens): Moreover, when expressed in mammalian cells, pp2ca inhibited the activation of the p38 and jnk cascades induced by environmental stresses. Both in vivo and in vitro observations indicated that pp2ca dephosphorylated and inactivated mapkks (mkk6 and sek1) and a mapk (p38) in the stress-responsive mapk cascades. Furthermore, a direct interaction of pp2ca and p38 was demonstrated by a co-immunoprecipitation assay

TNFRSF1A (Tumor necrosis factor receptor superfamily member 1A) [receptor] up-regulates the activity of TRADD by binding.
  Evidence (PMID 21232017; Mus musculus, MEF cell, macrophage): TRADD and RIP1 contain a C‐terminal death domain which mediates binding to the death domain of TNFR1. Upon association with ligated TNFR1, TRADD further recruits the adapter protein TRAF2 via its N‐terminal TRAF‐binding domain
  Evidence (PMID 7758105; Homo sapiens, HEK-293 cell): We have identified a novel 34 kda protein, designated tradd, that specifically interacts with an intracellular domain of tnfr1 tradd interacts with the death domain of tnfrsf1a to initiate distinct signaling cascades for two of the most important biological activities of tnf, nf-kb activation and programmed cell death tradd, a novel protein that specifically interacts with the death domain of tnfr1 and activates signaling pathways for both of these activities when overexpressed.
  Evidence (PMID 11502070; Homo sapiens): The death domain of tnfrsf1a provides a novel molecular interface that interacts specifically with the death domain of tradd.

TGFBR1 (TGF-beta receptor type-1) [receptor] up-regulates the activity of TRAF6 by binding.
  Evidence (PMID 18922473; Homo sapiens, HEK-293 cell): We report here that TRAF6 is specifically required for the Smad-independent activation of JNK and p38 and its carboxyl TRAF homology domain physically interacts with TGF-² receptors
  Evidence (PMID 18758450; Homo sapiens, HEK-293T cell): Here we report that the ubiquitin ligase (e3) traf6 interacts with a consensus motif present in tbetari. The tbetari-traf6 interaction is required for tgf-beta-induced autoubiquitylation of traf6 and subsequent activation of the tak1-p38/jnk pathway, which leads to apoptosis.

LCK (Tyrosine-protein kinase Lck) up-regulates the activity of LCK by phosphorylation at Tyr394 (RLIEDNEyTAREGAK).
  Evidence (PMID 2250907; Homo sapiens): They also demonstrate that replacement of the major site of autophosphorylation of p56lck (tyrosine 394) by a phenylalanine residue abolishes the ability to activate p56lck by CD4 cross-linking, implying that this residue is critical for the positive regulation of the Lck tyrosine kinase activity by CD4.

LCK up-regulates the activity of ZAP70 by phosphorylation at Tyr492 (ALGADDSyYTARSAG), Tyr319 (TSVYESPySDPEELK), Tyr474 (VLLVNRHyAKISDFG), Tyr493 (LGADDSYyTARSAGK).
  Evidence (PMID 7642520; Homo sapiens, T-lymphocyte): When expressed in COS cells, Y493F-mutated ZAP-70 demonstrated normal basal kinase activity, but, unlike wild type ZAP-70, could not be activated by tyrosine phosphorylation induced by incubation with pervanadate or by co-expression of constitutively activated Lck
  Evidence (PMID 10037717; Mus musculus, T-lymphocyte): the protein tyrosine kinase (PTK) ZAP-70 is rapidly phosphorylated on several tyrosine residues, presumably by two mechanisms: an autophosphorylation and a trans-phosphorylation by the Src-family PTK Lck. we demonstrate that phosphorylation of Tyr319 is required for the positive regulation of ZAP-70 function
  Evidence (PMID 9685404; Homo sapiens, JURKAT cell): We show that ZAP-70 has a primary autophosphorylation site at Tyr-292, with a secondary site at Tyr-126. We also show additional phosphorylation at Tyr-69, Tyr-178, Tyr-492, and Tyr-493 upon the addition of the protein tyrosine kinase, p56lck
  Evidence (PMID 7961936; Homo sapiens, JURKAT cell): We show that ZAP-70 has a primary autophosphorylation site at Tyr-292, with a secondary site at Tyr-126. We also show additional phosphorylation at Tyr-69, Tyr-178, Tyr-492, and Tyr-493 upon the addition of the protein tyrosine kinase, p56lck.
  Evidence (PMID 8756661; in vitro): these data suggest that phosphorylation of ZAP-70 is initiated by a heterologous trans-phosphorylation of ZAP-70 by Lck on Tyr- 493.

LCK up-regulates the activity of ZAP70 by binding; target modified by phosphorylation:Tyr319.
  Evidence (PMID 8798643; Homo sapiens): Phosphopeptide encompassing the motif harboring tyr319, ysdp, interacted with lcksh2;tyr319-mediated binding of the sh2 domain of lck is crucial for zap-70 activation and consequently for the propagation of the signaling cascade leading to t-cell activation
  Evidence (PMID 10318843; Homo sapiens): Phosphopeptide encompassing the motif harboring tyr319, ysdp, interacted with lcksh2;tyr319-mediated binding of the sh2 domain of lck is crucial for zap-70 activation and consequently for the propagation of the signaling cascade leading to t-cell activation

LCK acts, with unknown effect, on ZAP70 by phosphorylation at Tyr178 (EEAERKLySGAQTDG), Tyr69 (ERQLNGTyAIAGGKA).
  Evidence (PMID 7961936; Homo sapiens, JURKAT cell): We show that ZAP-70 has a primary autophosphorylation site at Tyr-292, with a secondary site at Tyr-126. We also show additional phosphorylation at Tyr-69, Tyr-178, Tyr-492, and Tyr-493 upon the addition of the protein tyrosine kinase, p56lck.

MAPK14 (Mitogen-activated protein kinase 14) up-regulates TP53 [nuclear factor] by phosphorylation at Ser33 (LPENNVLsPLPSQAM), Ser15 (PSVEPPLsQETFSDL).
  Evidence (PMID 11258706; Homo sapiens, MCF-7 cell): P38 regulates p53, but also in p53-defective tumor cells rewire their checkpoint response and become dependent in the p38/mk2 pathway in mcf-7 cells, p38 kinase activated p53 more effectively than other members of the ras pathway. p53 and p38 kinase exist in the same physical complex, and co-expression of p38 stabilized p53 protein. In vitro, p38 kinase phosphorylated p53 at ser33 and ser46, a newly identified site.
  Evidence (PMID 17535811; Homo sapiens, MCF-7 cell): P38 regulates p53, but also in p53-defective tumor cells rewire their checkpoint response and become dependent in the p38/mk2 pathway in mcf-7 cells, p38 kinase activated p53 more effectively than other members of the ras pathway. p53 and p38 kinase exist in the same physical complex, and co-expression of p38 stabilized p53 protein. In vitro, p38 kinase phosphorylated p53 at ser33 and ser46, a newly identified site.
  Evidence (PMID 22975381; Homo sapiens, MCF-7 cell): P38 regulates p53, but also in p53-defective tumor cells rewire their checkpoint response and become dependent in the p38/mk2 pathway in mcf-7 cells, p38 kinase activated p53 more effectively than other members of the ras pathway. p53 and p38 kinase exist in the same physical complex, and co-expression of p38 stabilized p53 protein. In vitro, p38 kinase phosphorylated p53 at ser33 and ser46, a newly identified site.

MAPK14 up-regulates the activity of TP53 [nuclear factor] by phosphorylation at Ser392 (FKTEGPDsD), Ser46 (AMDDLMLsPDDIEQW), Ser33 (LPENNVLsPLPSQAM), Ser15 (PSVEPPLsQETFSDL).
  Evidence (PMID 10747897): We demonstrate that anisomycin- and tumor necrosis factor--induced phosphorylation of p53 at Ser-392, which is important for the transcriptional activity of this growth suppressor protein, requires p38 MAP kinase
  Evidence (PMID 10581258; Homo sapiens, MCF-7 cell): P38 regulates p53, but also in p53-defective tumor cells rewire their checkpoint response and become dependent in the p38/mk2 pathway in mcf-7 cells, p38 kinase activated p53 more effectively than other members of the ras pathway. p53 and p38 kinase exist in the same physical complex, and co-expression of p38 stabilized p53 protein. In vitro, p38 kinase phosphorylated p53 at ser33 and ser46, a newly identified site.
  Evidence (PMID 17535811; Homo sapiens, MCF-7 cell): P38 regulates p53, but also in p53-defective tumor cells rewire their checkpoint response and become dependent in the p38/mk2 pathway in mcf-7 cells, p38 kinase activated p53 more effectively than other members of the ras pathway. p53 and p38 kinase exist in the same physical complex, and co-expression of p38 stabilized p53 protein. In vitro, p38 kinase phosphorylated p53 at ser33 and ser46, a newly identified site.
  Evidence (PMID 15642743; Homo sapiens, HeLa cell): Recombinant p38 phosphorylated recombinant p53 on serine 46 in vitro. Inhibition of p38 MAPK by pharmacological inhibitors, dominant-negative p38, or small interfering RNA, suppressed p53S46P

MAPK14 stabilizes TP53 [nuclear factor] by phosphorylation at Ser15 (PSVEPPLsQETFSDL).
  Evidence (PMID 10781582; Homo sapiens, JB6 Cl41 cell): Serine 15 phosphorylation of p53 leads to a stabilization of p53 by reducing its interaction with murine double minute 2, a negative regulatory partner[...]These results strongly suggest that both ERKs and p38 kinase have a direct role in UVB-induced phosphorylation of p53 at serine 15 in vivo.

MAPK14 up-regulates the activity of RPS6KA5 by phosphorylation at Ser376 (EKLFQGYsFVAPSIL), Thr581 (PDNQPLKtPCFTLHY), Ser360 (TEMDPTYsPAALPQS).
  Evidence (PMID 15568999): In the present study, we show that, in addition to being phosphorylated on Thr-581 and Ser-360 by ERK1/2 or p38, MSK1 can autophosphorylate on at least six sites: Ser-212, Ser-376, Ser-381, Ser-750, Ser-752 and Ser-758. Of these sites, the N-terminal T-loop residue Ser-212 and the 'hydrophobic motif' Ser-376 are phosphorylated by the C-terminal kinase domain of MSK1, and their phosphorylation is essential for the catalytic activity of the N-terminal kinase domain of MSK1
  Evidence (PMID 15568999; Homo sapiens): Msk1 (mitogen- and stress-activated protein kinase) is a kinase activated in cells downstream of both the erk1/2 (extracellular-signal-regulated kinase) and p38 mapk (mitogen-activated protein kinase) cascades. In the present study, we show that, in addition to being phosphorylated on thr-581 and ser-360 by erk1/2 or p38, msk1 can autophosphorylate on at least six sites
  Evidence (PMID 9687510; Homo sapiens, HeLa cell): Mitogen- and stress-activated protein kinase-1 (msk1) is directly activated by mapk and sapk2/p38,.

MAPK14 up-regulates MAPT by phosphorylation.
  Evidence (PMID 20626350; Homo sapiens): A large number of cytosolic proteins can be phosphorylated by p38 mapks, including phospholipase a2, the microtubule-associated protein tau, nhe-1, cyclin d1, cdk inhibitors, bcl2 family proteins, growth factor receptors or keratins.

MAPK14 down-regulates the activity of TAB1 by phosphorylation at Ser438 (TPTLTNQsPTLTLQS), Ser423 (QMVNGAHsASTLDEA), Thr431 (ASTLDEAtPTLTNQS).
  Evidence (PMID 14592977; Homo sapiens, macrophage): Tab1, a subunit of the kinase tak1, was phosphorylated by sapk2a/p38alpha at ser423, thr431 and ser438 in vitro. the results presented here also show that sapk2a/p38? Suppresses the activity of tak1 in cells, because the activation of tak1 by proinflammatory cytokines and lps is enhanced if cells are first pre?incubated With sb 203580 or in cells that do not express sapk2a/p38?.
  Evidence (PMID 19393267; Homo sapiens): Egfr-mediated phosphorylation of tab1 was completely inhibited by a chemical inhibitor and sirna of p38alpha. The phosphorylation of tab1 was occurred at ser-423 and thr-431, the residues underlying the p38-mediated feedback inhibition of tak1.

MAPK14 up-regulates the activity of DDIT3 [nuclear factor] by phosphorylation at Ser79 (EVTSTSQsPHSPDSS), Ser82 (STSQSPHsPDSSQSS).
  Evidence (PMID 8650547; Homo sapiens): ...undergoes inducible phosphorylation on two adjacent serine residues (78 and 81). In vitro, chop is phosphorylated on these residues by p38 mitogen-activated protein kinase (map kinase). phosphorylation of chop on these residues enhanced its ability to function as a transcriptional activator.
  Evidence (PMID 8650547; in vitro): CHOP, a member of the C/EBP family of transcription factors, mediates effects of cellular stress on growth and differentiation. It accumulates under conditions of stress and undergoes inducible phosphorylation on two adjacent serine residues (78 and 81). In vitro, CHOP is phosphorylated on these residues by p38 mitogen-activated protein kinase (MAP kinase).

MAPK14 up-regulates the activity of MAPKAPK2 by phosphorylation at Thr317 (PTQRMTItEFMNHPW), Thr206 (PNAILKLtDFGFAKE), Thr25 (APPPQPPtPALPHPP), Thr334 (QSTKVPQtPLHTSRV), Ser272 (SNHGLAIsPGMKTRI), Thr222 (TSHNSLTtPCYTPYY).
  Evidence (PMID 7592979; in vitro): In Vitro Activation of MAPKAP Kinase 2 by p38/40. the constitutively active mutant T205E,T317E shows no changes in activity after treatment with the p38/40 fraction
  Evidence (PMID 8846784; Homo sapiens): Here we show that in vitro rk phosphorylates human gst-mapkap kinase-2 at thr25 in the proline-rich n-terminal region thr222 and ser272 in the catalytic domain and thr334 in the c-terminal domain. Using novel methodology we demonstrate that activation of mapkap kinase-2 requires the phosphorylation
  Evidence (PMID 14499342; Homo sapiens, neutrophil): Mapk-activated protein kinase-2 (mk2) is activated by p38 mapk in human neutrophils.

MAPK14 up-regulates the activity of STAT1 [nuclear factor] by phosphorylation at Ser727 (TDNLLPMsPEEFDEV).
  Evidence (PMID 17502367; Homo sapiens): All stats are phosphorylated on at least one serine residue in their tad specifically, ser727 in stats 1 and 3 and ser721 in stat4. Stat serine kinases have been identified through the use of inhibitors, dominant-negative alleles, and in vitro kinase assays. They include mapk (p38mapk: stats 1, 3, 4;erk: stat3, 5;jnk: stat3), pkc_ (stat1, stat3), mtor (stat3), nlk (stat3 (42)), and camkii and ikk_ (stat1 (39, 40, 43)).STAT Serine phosphorylation regulates transcriptional activity (see below).

MAPK14 up-regulates the activity of USF1 [nuclear factor] by phosphorylation at Thr153 (EALLGQAtPPGTGQF).
  Evidence (PMID 19389701; Homo sapiens): Following uv irradiation, usf-1 is phosphorylated by the p38 stress-activated kinase on threonine 153 and directly up-regulates expression of the pomc, mc1r, tyr, tyrp-1 and dct genes

TAOK1 (Serine/threonine-protein kinase TAO1) up-regulates the activity of MAP2K3 by phosphorylation at Ser218 (ISGYLVDsVAKTMDA).
  Evidence (PMID 9786855; Homo sapiens, HEK-293 cell): The activation of and binding to MEK3 by TAO1 implicates TAO1 in the regulation of the p38-containing stress-responsive MAP kinase pathway

MAP3K5 (Mitogen-activated protein kinase kinase kinase 5) up-regulates the activity of MAP3K5 by phosphorylation at Thr838 (GINPCTEtFTGTLQY), Thr813 (GDNVLINtYSGVLKI), Thr842 (CTETFTGtLQYMAPE).
  Evidence (PMID 17937911; Homo sapiens): Reporter gene assays showed that all three identified in vitro autophosphorylation sites (thr813, thr838, thr842) regulate ask1 signalingmutation of thr838 drastically reduced reporter gene activity when compared to unstimulated control levels. Interestingly, mutation of the other two sites also provided a significant reduction in ask1 function (figure 6a), suggesting that autophosphorylation at the residues thr842 and thr813 regulates ask1 signaling.

MAP3K5 up-regulates the activity of MAP2K6 by phosphorylation.
  Evidence (PMID 8974401; Homo sapiens, COS-7 cell): A MAP kinase kinase kinase (MAPKKK), termed ASK1, was identified that activated two different subgroups of MAP kinase kinases (MAPKK), SEK1 (or MKK4) and MKK3/MAPKK6 (or MKK6), which in turn activated stress-activated protein kinase (SAPK, also known as JNK; c-Jun amino-terminal kinase) and p38 subgroups of MAP kinases, respectively.

MAP3K5 up-regulates the activity of MAP2K4 by phosphorylation at Thr261 (LVDSIAKtRDAGCRP).
  Evidence (PMID 8974401; Homo sapiens): A map kinase kinase kinase (mapkkk), termed ask1, was identified that activated two different subs of map kinase kinases (mapkk), sek1 (or mkk4) and mkk3/mapkk6 (or mkk6), which in turn activated stress-activated protein kinase (sapk, also known as jnk;c-jun amino-terminal kinase)
  Evidence (PMID 8974401; Homo sapiens, COS-7 cell): A MAP kinase kinase kinase (MAPKKK), termed ASK1, was identified that activated two different subgroups of MAP kinase kinases (MAPKK), SEK1 (or MKK4) and MKK3/MAPKK6 (or MKK6), which in turn activated stress-activated protein kinase (SAPK, also known as JNK; c-Jun amino-terminal kinase) and p38 subgroups of MAP kinases, respectively.

MAP3K5 up-regulates the activity of MAP2K3 by phosphorylation at Ser218 (ISGYLVDsVAKTMDA).
  Evidence (PMID 19920149; Homo sapiens): Ask1 is a member of a mapkkk family and functions as an upstream kinase engaged in c-jun nh2-terminal kinase (jnk)/p38 signaling via the phosphorylation and activation of mapkks, such as mkk3, -4, -6, and -7
  Evidence (PMID 8974401; Chlorocebus aethiops, COS cell): ASK1 activated SEK1 and MKK3 up to 7.0- and 11.8-fold, respectively

TAOK2 (Serine/threonine-protein kinase TAO2) up-regulates the activity of MAP2K6 by binding.
  Evidence (PMID 10497253; Homo sapiens): Cotransfection experiments suggested that tao2 selectively activates mek3 and mek6 but not meks 1, 4, or 7.

TAOK2 up-regulates the activity of MAP2K3 by phosphorylation at Ser218 (ISGYLVDsVAKTMDA).
  Evidence (PMID 11279118; Homo sapiens, HEK-293 cell): Suggesting that tao2 selectively activates mek3 and mek6 of the p38 pathway in intact cells

TAOK2 up-regulates the activity of MAP2K6 by phosphorylation at Ser207 (ISGYLVDsVAKTIDA).
  Evidence (PMID 11279118; Homo sapiens, HEK-293 cell): Suggesting that tao2 selectively activates mek3 and mek6 of the p38 pathway in intact cells

TAOK2 up-regulates the activity of MAP2K3 by binding.
  Evidence (PMID 10497253; in vitro): Cotransfection experiments suggested that tao2 selectively activates mek3 and mek6 but not meks 1, 4, or 7.

TAOK2 up-regulates the activity of MAP2K4 by binding.
  Evidence (PMID 10660600; Homo sapiens, prostate gland cancer cell): Immunoprecipitated psk phosphorylates myelin basic protein and transfected psk stimulates mkk4 and mkk7 and activates the c-jun n-terminal kinase mitogen-activated protein kinase pathway.

MAP3K4 (Mitogen-activated protein kinase kinase kinase 4) up-regulates the activity of MAP3K4 by phosphorylation at Thr1494 (KLKNNAQtMPGEVNS).
  Evidence (PMID 17242196; Homo sapiens): Gadd45 binding also induced mtk1 dimerization via a dimerization domain containing a coiled-coil motif, which is essential for the trans autophosphorylation of mtk1 at thr-1493 in the kinase activation loop.

MAP3K4 up-regulates the activity of MAP2K6 by phosphorylation.
  Evidence (PMID 9841871; Homo sapiens, HEK-293 cell): When truncated mapkkk4 (deltamapkkk4) was overexpressed in hek293 cells, it was constitutively activeco-expressed map kinase kinase (mkk)-1, mkk-4, mkk-3 and mkk-6 were activated in vivo by deltamapkkk4. All of the above mkks purified from escherichia coli were phosphorylated and activated by deltamapkkk4 immunoprecipitates in vitro.
  Evidence (PMID 9305639; Homo sapiens, COS-7 cell): These results, therefore, suggest that mtk1 directly phosphorylates and activates mkk3, mkk6 and sek1.

MAP3K4 up-regulates the activity of MAP2K3 by phosphorylation.
  Evidence (PMID 9305639; Homo sapiens, COS-7 cell): These results, therefore, suggest that mtk1 directly phosphorylates and activates mkk3, mkk6 and sek1.

TP53 (Cellular tumor antigen p53) [nuclear factor] up-regulates Apoptosis (phenotype) (indirect).
  Evidence (PMID 24212651; Homo sapiens): P53 is a nuclear transcription factor with a pro-apoptotic function

RPS6KA5 (Ribosomal protein S6 kinase alpha-5) up-regulates the activity of RPS6KA5 by phosphorylation at Ser376 (EKLFQGYsFVAPSIL), Ser381 (GYSFVAPsILFKRNA), Ser212 (DETERAYsFCGTIEY).
  Evidence (PMID 15568999; Homo sapiens): Msk1 can autophosphorylate on at least six sites: ser-212, ser-376, ser-381, ser-750, ser-752 and ser-758. Of these sites, the n-terminal t-loop residue ser-212 and the 'hydrophobic motif' ser-376 are phosphorylated by the c-terminal kinase domain of msk1, and their phosphorylation is essential for the catalytic activity of the n-terminal kinase domain of msk1 and therefore for the phosphorylation of msk1 substrates in vitro.

RPS6KA5 acts, with unknown effect, on RPS6KA5 by phosphorylation at Ser752 (KMKKTSTsTETRSSS), Ser758 (TSTETRSsSSESSHS), Ser750 (RRKMKKTsTSTETRS).
  Evidence (PMID 15568999; Homo sapiens): Msk1 can autophosphorylate on at least six sites: ser-212, ser-376, ser-381, ser-750, ser-752 and ser-758. ser-750, ser-752 and ser-758 are phosphorylated by the n-terminal kinase domain;however, their function is not known.

RPS6KA5 up-regulates CREB1 [nuclear factor] by phosphorylation at Ser119 (EILSRRPsYRKILND).
  Evidence (PMID 9687510; Homo sapiens, HeLa cell): Msk1 is localized in the nucleus of unstimulated or stimulated cells, and phosphorylates creb at ser133_ .MSK1 Is activated in vitro by mapk2/erk2 or sapk2/p38. Endogenous msk1 is activated in 293 cells by either growth factor/phorbol ester stimulation, or by exposure to uv radiation, and oxidative and chemical stres msk was the kinase responsible for phosphorylation of the transcription factor creb in response to tcr stimulation. Pka, ca2+-calmodulin-dependent kinase iv (camkiv), msk, p70s6k and rsk phosphorylate creb.

ZAP70 (Tyrosine-protein kinase ZAP-70) up-regulates the activity of MAPK14 by phosphorylation at Tyr323 (DEPVADPyDQSFESR).
  Evidence (PMID 15735648; Homo sapiens, T-lymphocyte): Thus, phosphorylation of tyr323 dependent on the tyrosine kinase lck and mediated by zap70 serves as an important mechanism for tcr activation of p38 in t cells.

ZAP70 up-regulates the activity of ZAP70 by phosphorylation at Tyr315 (MPMDTSVyESPYSDP), Tyr126 (RDAMVRDyVRQTWKL), Tyr292 (DTLNSDGyTPEPARI), Tyr319 (TSVYESPySDPEELK), Tyr493 (LGADDSYyTARSAGK), Tyr492 (ALGADDSyYTARSAG).
  Evidence (PMID 11828374; Homo sapiens, JURKAT cell): We show here that Tyr315 and Tyr319 in the interdomain B of ZAP-70 are autophosphorylated in vitro and become phosphorylated in vivo upon TCR triggering. Moreover, by mutational analysis, we demonstrate that phosphorylation of Tyr319 is required for the positive regulation of ZAP-70 function.
  Evidence (PMID 7961936; Homo sapiens, JURKAT cell): We show that ZAP-70 has a primary autophosphorylation site at Tyr-292, with a secondary site at Tyr-126. We also show additional phosphorylation at Tyr-69, Tyr-178, Tyr-492, and Tyr-493 upon the addition of the protein tyrosine kinase, p56lck. By comparative two-dimensional phosphopeptide mapping, we show that ZAP-70 isolated from Jurkat T cells also autophosphorylates at Tyr-292 and Tyr-126
  Evidence (PMID 8756661; Homo sapiens, T-lymphocyte, B-lymphocyte): The data further support a model in which ZAP-70 is first phosphorylated by Lck at Tyr-493 to upregulate the catalytic activity of ZAP-70. This in turn per- mits additional phosphorylation of ZAP-70 mediated, in part, by autophosphorylation at sites including Tyr-292 and -492
  Evidence (PMID 10037717; Homo sapiens, JURKAT cell): We show here that Tyr315 and Tyr319 in the interdomain B of ZAP-70 are autophosphorylated in vitro and become phosphorylated in vivo upon TCR triggering. Moreover, by mutational analysis, we demonstrate that phosphorylation of Tyr319 is required for the positive regulation of ZAP-70 function.
  Evidence (PMID 16049944; Homo sapiens): Zap-70 is modified by auto-phosphorylation of various tyrosine residues and is activated by specific phosphorylation of the tyrosine residue y-493

MAP2K4 (Dual specificity mitogen-activated protein kinase kinase 4) up-regulates the activity of MAPK14 by phosphorylation at Thr180 (RHTDDEMtGYVATRW).
  Evidence (PMID 7839144; Homo sapiens): Two human MAP kinase kinases (MKK3 and MKK4) were cloned that phosphorylate and activate p38 MAP kinase.
  Evidence (PMID 7535770; Homo sapiens): Recently, two MAP kinase kinases (MKK3 and MKK4) that activate p38 MAP kinase have been identified. The mechanism of p38 activation is mediated by dual phosphorylation on Thr-180 and Tyr-182

MAP2K4 up-regulates the activity of MAP2K4 by phosphorylation at Ser257 (ISGQLVDsIAKTRDA), Thr261 (LVDSIAKtRDAGCRP).
  Evidence (PMID 9162092; in vitro): Ser221 and, to a lesser extent, Thr225 in MKK4 as necessary sites for basal and MEKK-induced autophosphorylation and activation of MKK4.

MAP2K3 (Dual specificity mitogen-activated protein kinase kinase 3) up-regulates the activity of MAPK14 by phosphorylation at Thr180 (RHTDDEMtGYVATRW), Tyr182 (TDDEMTGyVATRWYR).
  Evidence (PMID 7535770; Homo sapiens, neutrophil, macrophage, monocyte): Recently, two map kinase kinases (mkk3 and mkk4) that activate p38 map kinase have been identified. the mechanism of p38 activation is mediated by dual phosphorylation on thr-180 and tyr-182.
  Evidence (PMID 8622669; Homo sapiens): Mkk3 is a protein kinase that phosphorylates and activates p38 map kinase but does not phosphorylate the related jnk or erk map kinases.
  Evidence (PMID 7839144; Chlorocebus aethiops): Two human MAP kinase kinases (MKK3 and MKK4) were cloned that phosphorylate and activate p38 MAP kinase.
  Evidence (PMID 8622669; Homo sapiens): Mkk3 is a protein kinase that phosphorylates and activates p38 map kinase but does not phosphorylate the related jnk or erk map kinases. MKK3 is therefore a specific activator of p38 MAP kinase that is independent of the JNK and ERK signaling pathways.

MAPKAPK2 (MAP kinase-activated protein kinase 2) up-regulates the activity of CREB1 [nuclear factor] by phosphorylation at Ser119 (EILSRRPsYRKILND).
  Evidence (PMID 8887554; Homo sapiens): We show that mapkap kinase-2 phosphorylates creb at ser133 in vitro.
  Evidence (PMID 20626350; Homo sapiens): Neverthless, some transcription factors, such as e47, er81, srf and creb are also phosphorylated by mk2.

MAPKAPK2 up-regulates CREB1 [nuclear factor] by phosphorylation at Ser119 (EILSRRPsYRKILND).
  Evidence (PMID 17389598; Homo sapiens): Neverthless, some transcription factors, such as e47, er81, srf and creb are also phosphorylated by mk2.

MAP2K6 (Dual specificity mitogen-activated protein kinase kinase 6) up-regulates the activity of MAPK14 by phosphorylation at Tyr182 (TDDEMTGyVATRWYR), Thr180 (RHTDDEMtGYVATRW).
  Evidence (PMID 20551513; Homo sapiens): Expression of a constitutively active mutant of MKK6 (MKK6-glu) (39), but not a kinase-inactive mutant of MKK6 (MKK6-K82A) (39), strongly promoted human MSC differentiation to osteoblasts as shown by increased ALP activity and extracellular matrix mineralization (Figure 4E). Furthermore, MKK6-glu–expressing osteoblasts were treated with inhibitors of p38, JNK, and MEK (Figure 4F). Only treatment with the p38 inhibitor SB203580 blocked the effects of MKK6-glu.
  Evidence (PMID 8622669; Chlorocebus aethiops): These data indicate that mkk6 phosphorylates p38 map kinase on thr-180 and tyr-182, the sites of phosphorylation that activate p38 map kinase
  Evidence (PMID 10480932; Homo sapiens): We have found that p38 mitogen-activated protein kinase, and its direct activator MKK6 are rapidly activated in response to TGF-beta.
  Evidence (PMID 8974401; Homo sapiens, COS-7 cell): A MAP kinase kinase kinase (MAPKKK), termed ASK1, was identified that activated two different subgroups of MAP kinase kinases (MAPKK), SEK1 (or MKK4) and MKK3/MAPKK6 (or MKK6), which in turn activated stress-activated protein kinase (SAPK, also known as JNK; c-Jun amino-terminal kinase) and p38 subgroups of MAP kinases, respectively.

MAP2K6 up-regulates the activity of MAP2K6 by phosphorylation.
  Evidence (PMID 10347227; Homo sapiens, HEK-293 cell): However, the autocatalytic activities of both mkk6 and mkk7 were enhanced by their coexpression with either mekk3 or mekk2.

TRADD (Tumor necrosis factor receptor type 1-associated DEATH domain protein) up-regulates the activity of TRAF2 by binding.
  Evidence (PMID 18621737; Mus musculus, fibrosarcoma cell): The high affinity of the tradd-traf2 interaction is required for efficient suppression of apoptosis upon stimulation of the tumor necrosis factor receptor1 (tnfr1), tnf-receptor-associated death domain (tradd) provides a scaffold for the assembly of complex i at the plasma membrane by binding receptor interacting protein 1 (rip1), tnfreceptor- associated factor 2 ,traf2 these results provide evidence that tradd can serve as an adaptor protein and recruit traf1, traf2, or both to tnfrsf1a. The demonstration that tradd interacts with traf2 and fadd, and can recruit both to tnfrsf1a, suggested that traf2 and fadd may be involved in tnfrsf1a tradd-mediated signaling. That these interactions define two distinct signaling pathways emanating from tradd (figure 9) is supported by the ability of traf2 and fadd to activate nf-kb and induce apoptosis, respectively.
  Evidence (PMID 14585074; Mus musculus): Tradd mediates recruitment of the traf2 adaptor protein
  Evidence (PMID 27383048; Homo sapiens, HEK-293 cell): Upon stimulation with TNFα, TNFR1 recruits TRADD, which provides a scaffold for the assembly of complex I at the plasma membrane by binding with RIP1, TRAF2 and cIAP.

TAB1 (TGF-beta-activated kinase 1 and MAP3K7-binding protein 1) up-regulates the activity of MAPK14 by binding.
  Evidence (PMID 11847341; Homo sapiens): Here, we report an unexpected activation mechanism for p38alpha MAPK that does not involve the prototypic kinase cascade. Rather it depends on interaction of p38alpha with TAB1 [transforming growth factor-beta-activated protein kinase 1 (TAK1)-binding protein 1] leading to autophosphorylation and activation of p38alpha.
  Evidence (PMID 16407200; Rattus norvegicus, cardiomyocyte cell line): In contrast to MKK3-induced p38 kinase downstream effects, TAB-1-induced p38 kinase activation does not induce expression of pro-inflammatory genes, cardiac marker gene expression, or changes in cellular morphology. Rather, TAB-1 binds to p38 and prevents p38 nuclear localization.

TAB1 up-regulates the activity of MAP3K7 by binding.
  Evidence (PMID 8638164; Homo sapiens): The yeast two-hybrid system has now revealed two human proteins, termed tab1 and tab2 (for tak1 binding protein), that interact with tak1. Overproduction of tab1 enhanced activity of the plasminogen activator inhibitor 1 gene promoter, which is regulated by tgf-beta, and increased the kinase activity of tak1. Tab1 activates the kinase activity of tak1 by directly binding to its catalytic domain. Tab1 overexpression increase the kinase activity of tak1 in mammalian cells.
  Evidence (PMID 17299140; Homo sapiens): The yeast two-hybrid system has now revealed two human proteins, termed tab1 and tab2 (for tak1 binding protein), that interact with tak1. Overproduction of tab1 enhanced activity of the plasminogen activator inhibitor 1 gene promoter, which is regulated by tgf-beta, and increased the kinase activity of tak1. Tab1 activates the kinase activity of tak1 by directly binding to its catalytic domain. Tab1 overexpression increase the kinase activity of tak1 in mammalian cells.

TRAF6 (TNF receptor-associated factor 6) up-regulates the activity of TRAF6 by ubiquitination.
  Evidence (PMID 17135271; Homo sapiens, HEK-293 cell): These data establish a signaling cascade in which regulated site-specific Lys-63-linked TRAF6 auto-ubiquitination is the critical upstream mediator of IKK.

TRAF6 up-regulates the activity of TAB1 by binding.
  Evidence (PMID 25290089; Homo sapiens): The irak1/traf6 complex can also activate jnk and p38 signalling through assembly of a catalytically active tab2-tab3-tak1 complex.

TRAF6 up-regulates the activity of MAP3K7 by ubiquitination at Lys34 (NFEEIDYkEIEVEEV).
  Evidence (PMID 18758450; Homo sapiens): Intriguingly, TGF-beta-induced TRAF6-mediated Lys 63-linked polyubiquitylation of TAK1 Lys 34 correlates with TAK1 activation. Our data show that TGF-beta specifically activates TAK1 through interaction of TbetaRI with TRAF6, whereas activation of Smad2 is not dependent on TRAF6.

DDIT3 (DNA damage-inducible transcript 3 protein) [nuclear factor] up-regulates Apoptosis (phenotype) (indirect).
  Evidence (PMID 31226023; Homo sapiens): ATF4 also induces another bZIP protein C/EBP-homologous protein (CHOP), which is responsible for triggering apoptosis in cells under prolonged ER stress. ATF4 and CHOP further induce growth arrest and DNA damage–inducible protein 34 (GADD34),a regulatory subunit of protein phosphatase 1 (PP1) that dephosphorylates eIF2α. This negative feedback mechanism enables protein synthesis to resume after resolution of ER stress.

STAT1 (Signal transducer and activator of transcription 1-alpha/beta) [nuclear factor] up-regulates the activity of STAT1 [nuclear factor] by binding.
  Evidence (PMID 19041276; Homo sapiens): Each STAT1 monomer becomes tyrosine phosphorylated at tyrosine 701 by the JAKs, dissociates from the receptor to form a STAT1-STAT1 homodimer which translocates to the nucleus

STAT1 [nuclear factor] down-regulates Proliferation (phenotype) (indirect).
  Evidence (PMID 21433395; Homo sapiens): The signal transducer and activator of transcription (STAT) family of transcription factors transduce signals from a variety of extracellular stimuli, and are important mediators of inflammation, cell survival, differentiation, and proliferation. STATs are activated in response to growth factors, cytokines, and G-CSF binding to cell surface receptor tyrosine kinases. Although structurally similar, the seven STAT family members possess diverse biological roles. For example, STAT1 activation is pro-inflammatory and anti-proliferative, while STAT3 activation is anti-inflammatory and pro-apoptotic.

MAP3K7 (Mitogen-activated protein kinase kinase kinase 7) up-regulates the activity of MAP3K4 (indirect).
  Evidence (PMID 9890973; Homo sapiens): These results indicate that hgk, a novel activator of the jnk pathway, may function through tak1, and that the hgk --> tak1 --> mkk4, mkk7 --> jnk kinase cascade may mediate the TNF-alphalpha signaling pathway.

MAP3K7 up-regulates the activity of MAP2K6 by phosphorylation.
  Evidence (PMID 21902831; Homo sapiens): Tak1 can phosphorylate and activate map kinase kinase 3/6 (mkk3/6), and numerous studies have demonstrated a requirement for mkk3/6 activity in the initiation of myoblast differentiation, again in a p38-dependent manner.
  Evidence (PMID 11460167; Homo sapiens): The activity of tak1 to phosphorylate mkk6, which activates the jnk-p38 kinase pathway, is directly regulated by k63-linked polyubiquitination

MAP3K7 up-regulates the activity of MAP2K3 by phosphorylation.
  Evidence (PMID 17299140; Mus musculus): Taken together, our data indicate that TAK1 and TAB1 play a pivotal role as upstream signal transducers activating the MKK3-p38 MAPK signaling cascade that leads to the induction of type I collagen expression by TGF-beta(1). In addition, our findings also suggest that TAK1 has a novel function in regulation of the steady-state protein levels of MKK3 and p38 MAPK.
  Evidence (PMID 21902831; Homo sapiens, myoblast): TAK1 can phosphorylate and activate MAP kinase kinase 3/6 (MKK3/6), and numerous studies have demonstrated a requirement for MKK3/6 activity in the initiation of myoblast differentiation, again in a p38-dependent manner.

MAP3K7 up-regulates the activity of MAP2K4 by phosphorylation.
  Evidence (PMID 9278437; Homo sapiens): Mitogen-activated protein kinase kinase 4 (mkk4)/stress-activated protein kinase/extracellular signal-regulated kinase (sek1), a dual-specificity kinase that phosphorylates and activates jnk, synergized with tak1 in activating jnk.Taken together, these results identify TAK1 as a regulator in the HPK1 --> TAK1 --> MKK4/SEK1 --> JNK kinase cascade and indicate the involvement of JNK in the TGF-beta signaling pathway.

MAP3K7 up-regulates the activity of MAP3K7 by phosphorylation at Thr184 (GTACDIQtHMTNNKG), Ser192 (HMTNNKGsAAWMAPE), Thr178 (LKICDFGtACDIQTH), Thr187 (CDIQTHMtNNKGSAA).
  Evidence (PMID 20538596; in vitro): Analyses of phosphorylation site mutants of the activation segment indicate that autophosphorylation of Ser-192 precedes TAB1 phosphorylation and is followed by sequential phosphorylation of Thr-178, Thr-187, and finally Thr-184. Finally, we present a model for the chronological order of events governing TAB1-induced TAK1 autoactivation.
  Evidence (PMID 10702308; Homo sapiens): A mutant of TAK1 that lacks kinase activity is not phosphorylated either following IL-1 treatment or when coexpressed with TAB1, indicating that TAK1 phosphorylation is due to autophosphorylation. Furthermore, mutation to alanine of a conserved serine residue (Ser-192) in the activation loop between kinase domains VII and VIII abolishes both phosphorylation and activation of TAK1. These results suggest that IL-1 and ectopic expression of TAB1 both activate TAK1 via autophosphorylation of Ser-192.

TRAF2 (TNF receptor-associated factor 2) up-regulates the activity of MAP3K5 by binding.
  Evidence (PMID 9774977; Homo sapiens): Traf2 is a strong activator of ask1
  Evidence (PMID 10688666; Homo sapiens): Tnf receptor (tnfr) associated factor 2 (traf2), an adapter protein that couples tnfrs to the sapks and p38s, can activate ask1 in vivo and can interact in vivo with the amino- and carboxyl-terminal noncatalytic domains of the ask1 polypeptide

CREB1 (Cyclic AMP-responsive element-binding protein 1) [nuclear factor] up-regulates Proliferation (phenotype) (indirect).
  Evidence (PMID 20660310; Mus musculus, lung): Beta-catenin/CBP-driven transcription is critical for maintenance of an undifferentiated/proliferative state

Genes: CREB1, DDIT3, DUSP1, LCK, MAP2K3, MAP2K4, MAP2K6, MAP3K4, MAP3K5, MAP3K7, MAPK14, MAPKAPK2, MAPT, PPM1A, PPM1D, PTCRA, RPS6KA5, STAT1, TAB1, TAOK1, TAOK2, TGFB1, TGFBR1, TNF, TNFRSF1A, TP53, TRADD, TRAF2, TRAF6, USF1, ZAP70